Disease: Anemia due to disorders of glycolytic enzymes
KEGG disease H00664
Category: Hematologic disease

Anemia due to disorders of glycolytic enzymes is a group of red cell disorders caused by inherited abnormality of glycolytic enzymes. Neurological phenotypes have been found to be associated only with specific mutations affecting TPI, PGK and, in rare cases, GPI. The symptoms of TPI deficiency are generally much more severe than those of any other glycolytic enzyme deficiency.

Genes
HK1 (hexokinase 1)
PGK1 (phosphoglycerate kinase 1)
TPI1 (triosephosphate isomerase 1)
GPI (glucose-6-phosphate isomerase)
BPGM (bisphosphoglycerate mutase)

Pathways
Glycolysis / Gluconeogenesis (hsa00010)

Classification
Human diseases in ICD-11 classification > 03 Diseases of the blood or blood-forming organs > Anaemias or other erythrocyte disorders > Haemolytic anaemias > Congenital haemolytic anaemia > 3A10  Hereditary haemolytic anaemia

Cross-references
ICD-11: 3A10.Y
MeSH: C567067 C566029
OMIM: 235700 300653 615512 613470 222800

References
Martinov MV et al. Deficiencies of glycolytic enzymes as a possible cause of hemolytic anemia. Biochim Biophys Acta 1474:75-87 (2000) doi:10.1016/S0304-4165(99)00218-4
van Wijk R et al. HK Utrecht: missense mutation in the active site of human hexokinase associated with hexokinase deficiency and severe nonspherocytic hemolytic anemia. Blood 101:345-7 (2003) PMID:12393545 [HK1]
Fujii H et al. A single amino acid substitution (157 Gly----Val) in a phosphoglycerate kinase variant (PGK Shizuoka) associated with chronic hemolysis and myoglobinuria. Blood 79:1582-5 (1992) PMID:1547346 [PGK1]
Pekrun A et al. Triosephosphate isomerase deficiency: biochemical and molecular genetic analysis for prenatal diagnosis. Clin Genet 47:175-9 (1995) PMID:7628118 [TPI1]
Walker JI et al. DNA sequence abnormalities in human glucose 6-phosphate isomerase deficiency. Hum Mol Genet 2:327-9 (1993) PMID:8499925 [GPI]
Hoyer JD et al. Erythrocytosis due to bisphosphoglycerate mutase deficiency with concurrent glucose-6-phosphate dehydrogenase (G-6-PD) deficiency. Am J Hematol 75:205-8 (2004) PMID:15054810 [BPGM]
